Organism: Mycoplasma mobile (strain ATCC 43663 / 163K / NCTC 11711) (Mesomycoplasma mobile)

Sub-pathway: L-seryl-tRNA(Sec) from L-serine and tRNA(Sec)
Step 1 of 1: Serine--tRNA ligase, gene serS (MMOB0920), UniProt Q6KIJ8, EC 6.1.1.11
  tRNA(Ser) + L-serine + ATP = L-seryl-tRNA(Ser) + AMP + diphosphate + H(+) [RHEA:12292]
  tRNA(Sec) + L-serine + ATP = L-seryl-tRNA(Sec) + AMP + diphosphate + H(+) [RHEA:42580]
  Location: Cytoplasm
  Evidence for the pathway: by sequence model

Pathway: selenocysteinyl-tRNA(Sec) biosynthesis (aminoacyl-trna biosynthesis) in Mycoplasma mobile (strain ATCC 43663 / 163K / NCTC 11711) (Mesomycoplasma mobile).
